Reaction: H2O + O-Phosphocholine-Rab1b-GDP <-> Choline phosphate + Rab1b-GDP (SABIO-RK)

Legionella pneumophila: Phosphoric monoester hydrolases (EC 3.1.3), lem3 (Q5ZXN5), RAB1B (Q9H0U4). Source: Reversible phosphocholination of Rab proteins by Legionella pneumophila effector proteins (PMID 22307087).
  - O-Phosphocholine-Rab1b-GDP + H2O => Rab1b-GDP + Choline phosphate; recombinant; pH 7.5, 25 °C; Km(O-Phosphocholine-Rab1b-GDP) 6.55e-05 ± 8.9e-06 M, concentration(unknown compound) 4e-07 M, concentration(O-Phosphocholine-Rab1b-GDP) 0 to 8e-05 M, kcat 14.3 ± 1.1 s^-1, kcat/Km(O-Phosphocholine-Rab1b-GDP) 2e+05 M^-1 s^-1